Drug: Denufosol tetrasodium (USAN)
KEGG drug D03685

[Properties]
- Formula: C18H23N5O21P4. 4Na
- Exact mass: 860.9427
- Mol weight: 861.25

[Efficacy]
- Expectorant, P2Y2 receptor agonist

[Targets]
- P2RY2

[Pathways of the targets]
- Neuroactive ligand-receptor interaction (hsa04080)

[Classification]
- Target-based classification of drugs > G Protein-coupled receptors > Rhodopsin family > Purine / pyrimidine > P2RY2

[Comment]
- Treatment of rhinitis, URI and lung disease, cystic fibrosis, retinal detachment and edema

[Cross-references]
- CAS: 318250-11-2
- PubChem: 17397781
- LigandBox: D03685
